Curated chemical-gene interactions, Comparative Toxicogenomics Database
Organism: Rattus norvegicus

Effects on cell and tissue processes:
- the compound inhibits the reaction [Praziquantel results in increased positive regulation of cytosolic calcium ion concentration], in Ganglia, Spinal, Sensory Receptor Cells, Cells, Cultured (PMID 29054683)

Compound: N-(3-aminopropyl)-2-(((3-methylphenyl) methyl)oxy)-N-(2-thienylmethyl)benzamide hydrochloride salt (MeSH C532415)
